Organism: Pseudomonas aeruginosa PAO1
Location: Cytoplasmic
Specific function: transaminase activity, pyridoxal phosphate binding, catalytic activity

Gene Ontology:
Function: transaminase activity; pyridoxal phosphate binding; catalytic activity

Protein: probable class III aminotransferase (PA4805)